Reaction: 1-18:1(9Z)-2-lysophosphatidylcholine (MNXM1091652) + (9Z,12Z)-octadecadienoate (MNXM1108069) = Phosphatidylcholine(18:1(9Z)/18:2(9Z,12Z)) (MNXM1093766) + H2O (WATER)
Not balanced or not checked.

The same reaction in each source database:
- BiGG: H+ + Linoleic acid (all cis C18:2) n-6 + 1-18:1(9Z)-2-lysophosphatidylcholine = H2O H2O + Phosphatidylcholine(18:1(9Z)/18:2(9Z,12Z))

Names: Phospholipase A2 (18:1(9Z)/18:2(9Z,12Z)) (phosphatidylcholine)

Source identifiers: BiGG PLA2PC_OLE_LNA_c
MetaNetX MNXR160914
